Text mining of the figure suggests these Homo sapiens genes: SLC29A1, CTAA1, LNPEP, SERPINB6, HACD1, CAP1, SORBS1, BRD4, CAP2, CASP1, CES2, SMC3

Caption: Top panel: Conventional, genome-originated mRNA molecule. Bottom panel: Projected stages of antisense RNA-mediated mRNA amplification. Boxed line – sense strand RNA. Single line – antisense strand RNA. “AUG” – functional translation initiation codon (could be other than “AUG”). “TCE”– 3’-terminal complementary element; “ICE”– internal complementary element, both on the antisense RNA strand. Yellow circle – helicase/modifying activity complex. Blue lines (both single and boxed) – RNA strand modified and separated from its complement by a helicase complex. Red arrowhead – position of cleavage of the chimeric intermediate. Step 1: Synthesis of antisense strand; step 2: Strand separation; step 3: Folding of antisense strand into self-priming configuration; step 4: Extension of self-primed antisense RNA; step 5: Strand separation; step 6: Cleavage of the chimeric intermediate; step 7: End-products of amplification. Note that chimeric RNA end product retains the intact coding capacity of conventional mRNA.
Paper: Alzheimer’s Disease is Driven by Intraneuronally Retained Beta-Amyloid Produced in the AD-Specific, βAPP-Independent Pathway: Current Perspective and Experimental Models for Tomorrow. Vladimir Volloch, et al. Ann Integr Mol Med. ;2(1):90-114. PMC7331974, F1
Pathway figure: Alzheimer’s Disease is Driven by Intraneuronally Retained Beta-Amyloid Produced in the AD-Specific, BAPP-Independent Pathway: Current Perspective and Experimental Models for Tomorrow
